HSPA8
Organism: Homo sapiens

Complexes listed under this subunit:
- HSPA8, STIP1 [PDB; PDB:3esk]
- HSPA8 x2, STUB1 x2 [PDB; PDB:4kbq]
- HSPA8 x3, DNAJB1 x2 [PDB; PDB:3agz, PDB:3agy]
- DNJC3-DNAJB1-HSPA8 complex: HSPA8, DNAJB1, DNAJC3 [CORUM; PMID 9920933]
- DNAJC7-HSPA8-HSP90AA1 complex: HSP90AA1, HSPA8, DNAJC7 [CORUM; PMID 12853476]
- BAG3-HSC70-HSPB8-CHIP complex: BAG3, HSPA8, HSPB8, STUB1 [CORUM; PMID 20060297]
- CHIP-HSC70-TAU-UBCH5B complex: MAPT, HSPA8, UBE2D2, STUB1 [CORUM; PMID 14612456]
- DNAJB2-HSPA8-PSMA3 complex: HSPA8, DNAJB2, PSMA3 [CORUM, Compleat; PMID 15936278]
- HSPA8 x2 [PDB; PDB:6zyj, PDB:4h5w, PDB:6b1n, PDB:6b1m, PDB:6b1i, PDB:4h5r, PDB:4h5n]
- Hsp110-Hsc70-Hsp25 complex: HSPA4L, HSPB1, HSPA8, HSPA4, HSPH1 [Compleat; PMID 10631312]
- Profilin 1 complex: PFN1, HSPA8, VCP, ACTG1, CLTC, TUBB2B [CORUM, Compleat; PMID 9463375]
- PABPC1-HSPA8-HNRPD-EIF4G1 complex: HSPA8, PABPC1, EIF4G1, HNRNPD, Q59EJ3 [CORUM; PMID 10205060]
- BCOR complex: HSPA8, SKP1, RING1, BCOR, RYBP, KDM2B, RNF2, PCGF1 [CORUM, Compleat; PMID 16943429]
- HMGB1-HMGB2-HSC70-ERP60-GAPDH complex: GAPDH, HMGB1, HSPA8, HMGB2, PDIA3 [CORUM, Compleat; PMID 12517784]
- Profilin 2 complex: ROCK2, HSPA8, SYN1, PFN2, ACTB, DNM1, CYFIP1, SYN2, NCKAP1 [CORUM, Compleat; PMID 9463375]
- Profilin 1 complex: POTEF, PFN1, POTEI, POTEJ, HSPA8, VCP, ACTB, ACTG1, CLTC, TUBB2A, TUBB2B [Compleat; PMID 9463375]
- Profilin 2 complex: ROCK2, POTEI, HSPA8, SYN1, PFN2, ACTB, ACTG1, DNM1, ROCK1, CYFIP1, SYN2, CYFIP2, NCKAP1 [Compleat; PMID 9463375]
- P2X7 receptor signalling complex: ACTN4, SVIL, ITGB2, HSP90AB1, HSPA1A, HSPA8, PTPRB, PI4KA, ACTB, MPP3, LAMA3, P2RX7 [CORUM; PMID 11707406]
- HCF-1N: SETD1A, OGT, HSP90AA1, SP1, HSPA5, HSPA8, HSPA4, HCFC1, WDR5, RBBP4, HDAC1, RBBP7, HDAC2, SIN3A, SUDS3, ASH2L [Compleat; PMID 12670868]
- BAG1-HSC70 complex: HSPA8 x2, BAG1 x2 [CORUM, PDB; PMID 9305631; PDB:5aqo, PDB:5aqn, PDB:5aqj, PDB:5aqt, PDB:5aqg, PDB:5aqq, PDB:3ldq, PDB:5aql]
- HCF-1 complex: SETD1A, OGT, SIN3B, SAP30, HSP90AA1, SP1, HSPA5, HSPA8, HSPA4, HCFC1, WDR5, RBBP4, HDAC1, RBBP7, HDAC2, SIN3A, SUDS3, ASH2L [CORUM; PMID 12670868]
- HCF-1 complex: SETD1A, OGT, SIN3B, SAP30, HSP90AA1, SP1, HSP90AB1, HSPA5, HSPA8, HSPA4, HCFC1, WDR5, RBBP4, HDAC1, RBBP7, HDAC2, SIN3A, SUDS3, ASH2L [Compleat; PMID 12670868]
- CEN complex: SMARCA5, CENPB, HSPA5, HSPA8, FBL, BMI1, CENPA, KIF23, CENPC, RING1, SSRP1, CBX3, CUL4A, WTAP, DDB1, COBLL1, ZC3H13, VIRMA, PLPPR3, CENPU, CENPL, NUP93, SHCBP1, DHX38, CENPI, ZFP91, RSF1, RNF2, CENPK, CENPO, SRRT, WDR11, RACGAP1, CENPH, CBX8, CENPM, SUPT16H [CORUM, Compleat; PMID 15009096]
- ICEN: SMARCA5, CENPB, HSPA5, HSPA8, FBL, BMI1, CENPA, KIF23, CENPC, RING1, SSRP1, CBX3, HDAC1, CUL4A, WTAP, DDB1, ZC3H13, VIRMA, CENPU, CBLL1, PHC2, CENPL, NUP93, SHCBP1, PHIP, DHX38, CENPI, CENPT, CENPN, ZFP91, RSF1, RNF2, CENPK, CENPO, SRRT, RACGAP1, CENPH, CBX8, CENPM, SUPT16H [Compleat; PMID 16716197]